Organism: Mus musculus
Source: MouseCyc (gene list; steps from MetaCyc)

Reaction steps:
1. uridine + H2O => D-ribofuranose + uracil (EC 3.2.2.3)
2. 5-phospho-α-D-ribose 1-diphosphate + uracil => diphosphate + UMP (EC 2.4.2.9)
3. H+ + UMP + ADP => uridine + ATP (EC 2.7.1.48)
4. uridine + ammonium => H+ + H2O + cytidine (EC 3.5.4.5)
5. cytidine + ATP => CMP + ADP + H+ (EC 2.7.1.48, 2.7.1.213)
6. ATP + CMP <=> ADP + CDP (EC 2.7.4.14, 2.7.4.25)
7. ATP + UMP <=> ADP + UDP (EC 2.7.4.22)
   follows step 2
8. guanosine + phosphate <=> guanine + α-D-ribose-1-phosphate (EC 2.4.2.15, 2.4.2.1)
9. guanine + 5-phospho-α-D-ribose 1-diphosphate => GMP + diphosphate (EC 2.4.2.8)
10. ATP + GMP <=> ADP + GDP (EC 2.7.4.8)
11. 2-deoxy-α-D-ribose 1-phosphate + thymine <=> phosphate + thymidine (EC 2.4.2.2, 2.4.2.4)
12. thymidine + ATP => H+ + dTMP + ADP (EC 2.7.1.145, 2.7.1.21)
13. dTMP + a 7,8-dihydrofolate => a 5,10-methylenetetrahydrofolate + dUMP (EC 2.1.1.45)
14. ATP + dTMP => ADP + dTDP (EC 2.7.4.12, 2.7.4.13, 2.7.4.9)
   follows step 12
15. adenosine + phosphate <=> adenine + α-D-ribose-1-phosphate (EC 2.4.2.1)
16. adenine + 5-phospho-α-D-ribose 1-diphosphate => AMP + diphosphate (EC 2.4.2.7)
17. ATP + AMP <=> 2 ADP (EC 2.7.4.3)

Genes (34): Aprt, Ak1, Ak5, Ak3l1, Ak2, Ak7, Taf9, Ak3, Ak8, Tymp, Tk2, Tk1, Dtymk, Tyms, Cda, Aicda, Apobec1, Cmpk1, Cmpk2, Hprt1, Guk1, Pals1, Mipol1, Prps1l3, Prps1l1, Prps2, Prps1, Prpsap1, Prpsap2, Uck2, Uck1, BC016495, Pnp, Pnp2

The pathway described above is: salvage pathways of purine and pyrimidine nucleotides

Identifier: P1-PWY
Pathway class: Pyrimidine Nucleotide Biosynthesis; Metabolic Clusters; Purine Nucleotide Salvage
Evidence in the reference record: computational
